Organism: Homo sapiens

Regulation collected from pathway and interaction resources:
1. Signalling regulators without a cited paper, each acts on [this gene product]: CHEK1 [PhosphoSite, iPTMnet]
2. MYC (Myc proto-oncogene protein) induces transcription of [this gene product] [ExTRI, TRRUST, DoRothEA confidence D; PMID 22169551, 24481446]
3. RB1 (Retinoblastoma-associated protein) induces transcription of [this gene product] [TRRUST; PMID 22169551]
4. Phosphorylation at Thr182 by CHEK1 [PhosphoSite]
5. Binding partners, no direction known: BRIX1 [HINT, HuRI, IntAct; PMID 33961781, 35271311, 37410842, 32296183]; CNBP [HINT, SPIKE; PMID 17353931, 33961781, 17145710]; EIF2AK2 [HINT, InnateDB; PMID 21903422, 32707033]; FGF3 [HPRD, Lit-BM-17; PMID 11438656]; LYAR [HINT, SPIKE; PMID 17353931, 33961781]

Intercellular roles and location: intracellular

Target: EBNA1BP2
Identifier: Q99848
Protein name: Probable rRNA-processing protein EBP2